MNXR170936: reaction in the MetaNetX namespace

Reaction: a 5'-end ribonucleotide-RNA + ATP = a 5'-end adenosine-5'-diphospho-5'-ribonucleotide-RNA + diphosphate
Not balanced or not checked.
Compounds:
- a 5'-end ribonucleotide-RNA (MNXM1091000; rheaG:14921)
- ATP (MNXM3; chebi:30616), C10H12N5O13P3, charge -4, SMILES NC1=NC=NC2=C1N=CN2[C@@H]1O[C@H](COP(=O)([O-])OP(=O)([O-])OP(=O)([O-])[O-])[C@@H](O)[C@H]1O
- a 5'-end adenosine-5'-diphospho-5'-ribonucleotide-RNA (MNXM1091001; rheaG:14922)
- diphosphate (MNXM11; chebi:33019), HO7P2, charge -3, SMILES [H]OP(=O)([O-])OP(=O)([O-])[O-]

The same reaction in each source database:
- Rhea 57532: a 5'-end ribonucleotide-RNA + ATP + H(+) = a 5'-end adenosine-5'-diphospho-5'-ribonucleotide-RNA + diphosphate
